MNXR168912: reaction in the MetaNetX namespace

Reaction: [HPr protein]-L-serine + diphosphate = [HPr protein]-O-phospho-L-serine + phosphate
Not balanced or not checked.
Compounds:
- [HPr protein]-L-serine (MNXM1090329; rheaG:11602)
- diphosphate (MNXM11; chebi:33019), HO7P2, charge -3, SMILES [H]OP(=O)([O-])OP(=O)([O-])[O-]
- [HPr protein]-O-phospho-L-serine (MNXM1090330; rheaG:11603)
- phosphate (MNXM9; chebi:43474), HO4P, charge -2, SMILES [H]OP(=O)([O-])[O-]

The same reaction in each source database:
- Rhea 46604: [HPr protein]-O-phospho-L-serine + phosphate + H(+) = [HPr protein]-L-serine + diphosphate
